MNXR162130: Phospholipase D (18:2(9Z,12Z)/16:1(9Z)) (phosphatidylcholine)

Reaction: 1-9,12-octadecadienoyl-2-9-hexadecenoyl-sn-glycerol-3-phosphate (MNXM1093563) + choline (MNXM90) = Phosphatidylcholine(18:2(9Z,12Z)/16:1(9Z)) (MNXM1093780) + H2O (WATER)
Not balanced or not checked.
Compounds:
- 1-9,12-octadecadienoyl-2-9-hexadecenoyl-sn-glycerol-3-phosphate (MNXM1093563; biggM:pa182n61619Z)
- choline (MNXM90; chebi:15354), C5H14NO, charge 1, SMILES C[N+](C)(C)CCO
- Phosphatidylcholine(18:2(9Z,12Z)/16:1(9Z)) (MNXM1093780; biggM:pc182n61619Z)
- H2O (WATER; mnx:WATER), H2O, charge 0, SMILES [H]O[H]

The same reaction in each source database:
- BiGG PLDPC_LNA_HDE_c (Phospholipase D (18:2(9Z,12Z)/16:1(9Z)) (phosphatidylcholine)): Choline C5H14NO + H+ + 1-9,12-octadecadienoyl-2-9-hexadecenoyl-sn-glycerol-3-phosphate = H2O H2O + Phosphatidylcholine(18:2(9Z,12Z)/16:1(9Z))
